Curated chemical-gene interactions, Comparative Toxicogenomics Database
Organism: Rattus norvegicus

Effects on cell and tissue processes:
- [Saccharin affects metabolic process] which results in decreased abundance of the compound, in Feces (PMID 35588986)

Compound: N-methylglutamate (MeSH C476559)
